MNXR130998: gluconolactonase

Reaction: L-Galactonolactone (MNXM168113) + H2O (WATER) = L-galactonate (MNXM636)
Not balanced or not checked.
Compounds:
- L-Galactonolactone (MNXM168113; sabiorkM:27287)
- H2O (WATER; mnx:WATER), H2O, charge 0, SMILES [H]O[H]
- L-galactonate (MNXM636; chebi:53071), C6H11O7, charge -1, SMILES O=C([O-])[C@@H](O)[C@H](O)[C@H](O)[C@@H](O)CO
EC numbers: 3.1.1.17 (gluconolactonase)

The same reaction in each source database:
- SABIO-RK 12006: H2O + L-Galactonolactone = L-Galactonate
